RHEA:30531: biotinate sulfoxide + NADH + H(+) = biotin + NAD(+) + H2O

Left side:
- biotinate sulfoxide [biotinate sulfoxide(1−)]: CHEBI:62046; formula C10H15N2O4S, charge -1; SMILES O=C([O-])CCCC[C@H]1[C@H]2NC(=O)N[C@H]2CS1=O
- NADH [NADH(2−)]: CHEBI:57945; formula C21H27N7O14P2, charge -2; SMILES NC(=O)C1=CN([C@@H]2O[C@H](COP(=O)([O-])OP(=O)([O-])OC[C@H]3O[C@@H](n4cnc5c(N)ncnc54)[C@H](O)[C@@H]3O)[C@@H](O)[C@H]2O)C=CC1
- H(+) [hydron]: CHEBI:15378; formula H, charge 1; SMILES [H+]
Right side:
- biotin [biotinate]: CHEBI:57586; formula C10H15N2O3S, charge -1; SMILES O=C([O-])CCCC[C@@H]1SC[C@@H]2NC(=O)N[C@@H]21
- NAD(+) [NAD(1−)]: CHEBI:57540; formula C21H26N7O14P2, charge -1; SMILES NC(=O)c1ccc[n+]([C@@H]2O[C@H](COP(=O)([O-])OP(=O)([O-])OC[C@H]3O[C@@H](n4cnc5c(N)ncnc54)[C@H](O)[C@@H]3O)[C@@H](O)[C@H]2O)c1
- H2O [water]: CHEBI:15377; formula H2O, charge 0; SMILES O
Reaction SMILES (left to right): [H][C@]12CS(=O)[C@@H](CCCCC(=O)[O-])[C@@]1([H])NC(=O)N2.NC(=O)C1=CN([C@@H]2O[C@H](COP(=O)([O-])OP(=O)([O-])OC[C@H]3O[C@@H](N4C=NC5=C4N=CN=C5N)[C@H](O)[C@@H]3O)[C@@H](O)[C@H]2O)C=CC1.[H+]>>[H][C@]12CS[C@@H](CCCCC(=O)[O-])[C@@]1([H])NC(=O)N2.NC(=O)C1=CC=C[N+]([C@@H]2O[C@H](COP(=O)([O-])OP(=O)([O-])OC[C@H]3O[C@@H](N4C=NC5=C4N=CN=C5N)[C@H](O)[C@@H]3O)[C@@H](O)[C@H]2O)=C1.[H]O[H]
Status: approved, chemically balanced.

Literature: PMID:9013576
